Curated chemical-gene interactions, Comparative Toxicogenomics Database
Organism: Cavia porcellus

Effects on cell and tissue processes:
- [VX-agent affects fatty acid metabolic process] which results in decreased abundance of the compound, in Plasma (PMID 32720192)

Compound: Oleic Acid (MeSH D019301)
